SPATA8 (Homo sapiens): relations recorded in Comparative Toxicogenomics Database

SPATA8 is affected by 4,4'-sulfonyldiphenol [PMID 31601247]; Resveratrol [PMID 23557933]; aflatoxin B1 [PMID 28458013]; benzo[a]pyrene [PMID 27901495]; bis(2-ethylhexyl) phthalate [PMID 31163220].